Dietary Sucrose
Macaca mulatta, Comparative Toxicogenomics Database, MeSH D019422

Interactions in context:
- [Dietary Fats co-treated with Dietary Sucrose] results in decreased expression of ACSL4 mRNA (PMID 27070252)
- Resveratrol inhibits the reaction [[Dietary Fats co-treated with Dietary Sucrose] results in decreased expression of ACSL4 mRNA] (PMID 27070252)
- [Dietary Fats co-treated with Dietary Sucrose] results in decreased expression of ALDH2 protein (PMID 27070252)
- Resveratrol inhibits the reaction [[Dietary Fats co-treated with Dietary Sucrose] results in decreased expression of ALDH2 protein] (PMID 27070252)
- [Dietary Fats co-treated with Dietary Sucrose] results in decreased expression of BBOX1 mRNA (PMID 27070252)
- Resveratrol inhibits the reaction [[Dietary Fats co-treated with Dietary Sucrose] results in decreased expression of BBOX1 mRNA] (PMID 27070252)
- [Dietary Fats co-treated with Dietary Sucrose] results in decreased expression of CASP3 protein modified form (PMID 27070252)
- Resveratrol promotes the reaction [[Dietary Fats co-treated with Dietary Sucrose] results in decreased expression of CASP3 protein modified form] (PMID 27070252)
- [Dietary Fats co-treated with Dietary Sucrose] results in decreased expression of COMMD10 mRNA (PMID 27070252)
- Resveratrol inhibits the reaction [[Dietary Fats co-treated with Dietary Sucrose] results in decreased expression of COMMD10 mRNA] (PMID 27070252)
- [Dietary Fats co-treated with Dietary Sucrose] results in increased expression of COMMD3 mRNA (PMID 27070252)
- Resveratrol promotes the reaction [[Dietary Fats co-treated with Dietary Sucrose] results in increased expression of COMMD3 mRNA] (PMID 27070252)
- [Dietary Fats co-treated with Dietary Sucrose] results in increased expression of CST3 mRNA (PMID 27070252)
- Resveratrol inhibits the reaction [[Dietary Fats co-treated with Dietary Sucrose] results in increased expression of CST3 mRNA] (PMID 27070252)
- [Dietary Fats co-treated with Dietary Sucrose] results in decreased expression of HIF1A mRNA (PMID 27070252)
- Resveratrol inhibits the reaction [[Dietary Fats co-treated with Dietary Sucrose] results in decreased expression of HIF1A mRNA] (PMID 27070252)
- [Dietary Fats co-treated with Dietary Sucrose] results in increased expression of IL18 mRNA (PMID 27070252)
- Resveratrol inhibits the reaction [[Dietary Fats co-treated with Dietary Sucrose] results in increased expression of IL18 mRNA] (PMID 27070252)
- [Dietary Fats co-treated with Dietary Sucrose] results in increased expression of IL6 protein (PMID 27070252)
- [Dietary Fats co-treated with Dietary Sucrose] results in increased expression of KCNK12 mRNA (PMID 27070252)
- Resveratrol inhibits the reaction [[Dietary Fats co-treated with Dietary Sucrose] results in increased expression of KCNK12 mRNA] (PMID 27070252)
- [Dietary Fats co-treated with Dietary Sucrose] results in increased expression of KCNS1 mRNA (PMID 27070252)
- Resveratrol inhibits the reaction [[Dietary Fats co-treated with Dietary Sucrose] results in increased expression of KCNS1 mRNA] (PMID 27070252)
- [Dietary Fats co-treated with Dietary Sucrose] results in increased expression of MT1H mRNA (PMID 27070252)
- Resveratrol inhibits the reaction [[Dietary Fats co-treated with Dietary Sucrose] results in increased expression of MT1H mRNA] (PMID 27070252)
- [Dietary Fats co-treated with Dietary Sucrose] results in decreased expression of NFE2L2 mRNA (PMID 27070252)
- Resveratrol inhibits the reaction [[Dietary Fats co-treated with Dietary Sucrose] results in decreased expression of NFE2L2 mRNA] (PMID 27070252)
- [Dietary Fats co-treated with Dietary Sucrose] results in increased expression of NFKBIA mRNA (PMID 27070252)
- Resveratrol inhibits the reaction [[Dietary Fats co-treated with Dietary Sucrose] results in increased expression of NFKBIA mRNA] (PMID 27070252)
- [Dietary Fats co-treated with Dietary Sucrose] results in increased expression of NOS3 protein (PMID 27070252)
- Resveratrol inhibits the reaction [[Dietary Fats co-treated with Dietary Sucrose] results in increased expression of NOS3 protein] (PMID 27070252)
- [Dietary Fats co-treated with Dietary Sucrose] results in decreased expression of PDGFRA mRNA (PMID 27070252)
- Resveratrol inhibits the reaction [[Dietary Fats co-treated with Dietary Sucrose] results in decreased expression of PDGFRA mRNA] (PMID 27070252)
- [Dietary Fats co-treated with Dietary Sucrose] results in decreased expression of TNFRSF25 mRNA (PMID 27070252)
- Resveratrol promotes the reaction [[Dietary Fats co-treated with Dietary Sucrose] results in decreased expression of TNFRSF25 mRNA] (PMID 27070252)
- [Dietary Fats co-treated with Dietary Sucrose] results in decreased expression of VEGFA protein (PMID 27070252)
- [Dietary Fats co-treated with Dietary Sucrose] results in increased expression of VHL protein (PMID 27070252)

Effects on cell and tissue processes:
- [Dietary Fats co-treated with Dietary Sucrose] results in decreased positive regulation of vasculogenesis, in Neocortex (PMID 27070252)
- Resveratrol inhibits the reaction [[Dietary Fats co-treated with Dietary Sucrose] results in decreased positive regulation of vasculogenesis], in Neocortex (PMID 27070252)
